Curated chemical-gene interactions, Comparative Toxicogenomics Database
Organism: Mus musculus

The compound results in decreased activity of protein:
- Abhd12, Abhd6, Mgll (PMID 18657971)
- Faah (PMID 11350214)

Interactions in context:
- the compound inhibits the reaction [Tetrachlorodibenzodioxin results in increased expression of PTGS2 mRNA] (PMID 19782052)
- the compound inhibits the reaction [TNF protein results in increased abundance of Fatty Acids] (PMID 10588948)

Effects on cell and tissue processes:
- the compound inhibits the reaction [ammodytoxin A results in increased arachidonic acid secretion], in Motor Neurons, Cell Line, Tumor (PMID 23266427)
- the compound promotes the reaction [Resveratrol inhibits the reaction [Carrageenan results in increased behavioral response to chemical pain]], in Animal Structures, Foot (PMID 30763598)
- the compound promotes the reaction [Ketamine results in decreased response to heat], in Tail (PMID 30716423)

Compound: methyl arachidonylfluorophosphonate (MeSH C104810)
